Reaction: Acceptor + 6-Keto-prostaglandin F1alpha <-> Reduced acceptor + 6-Keto-prostaglandin E1 (SABIO-RK)